# NADP-specific glutamate dehydrogenase (gdhA, b1761, UniProt P00370); also called NADP-GDH

Organism: Escherichia coli K-12 MG1655
EC: 1.4.1.4
General function: Involved in oxidoreductase activity
Specific function: L-glutamate + H(2)O + NADP(+) = 2-oxoglutarate + NH(3) + NADPH

## Reactions
Hydrogen ion + NADPH + Ammonia <=> Water + NADP + L-Glutamic acid + L-Glutamate
Oxoglutaric acid + NADPH + Ammonium + Hydrogen ion => L-Glutamic acid + Water + NADP + L-Glutamate

## Metabolites
alpha-Ketoglutarate; Ammonia; Ammonium; Hydrogen ion; L-Glutamate; NAD; NADH; NADP; NADPH; Oxoglutaric acid; Water

## Gene Ontology
Function: binding; catalytic activity; oxidoreductase activity; oxidoreductase activity, acting on the CH-NH2 group of donors; oxidoreductase activity, acting on the CH-NH2 group of donors, NAD or NADP as acceptor
Process: cellular amino acid and derivative metabolic process; cellular amino acid metabolic process; cellular metabolic process; metabolic process; oxidation reduction

## References
PMID 9097039, PMID 9278503, PMID 16738553, PMID 9298646, PMID 6308576, PMID 6373501